Halothane
Cavia porcellus, Comparative Toxicogenomics Database, MeSH D006221

Halothane results in increased expression of protein:
- S100A9 (PMID 12051698)

Effects on cell and tissue processes:
- Halothane results in increased membrane lipid catabolic process, in Liver (PMID 7899258)
